MNXR201897: reaction in the MetaNetX namespace

Reaction: L-aspartate (MNXM1364497) [side 1] + sulfate (MNXM58) [side 2] = L-aspartate (MNXM1364497) [side 2] + sulfate (MNXM58) [side 1]
Mass and charge balanced. Transport between compartments.
Compounds:
- L-aspartate (MNXM1364497; chebi:29991), C4H6NO4, charge -1, SMILES [NH3+][C@@H](CC(=O)[O-])C(=O)[O-]
- sulfate (MNXM58; chebi:16189), O4S, charge -2, SMILES O=S(=O)([O-])[O-]

The same reaction in each source database:
- Rhea 73395: L-aspartate(in) + sulfate(out) = L-aspartate(out) + sulfate(in)
